ARG2 (arginase, type II)
Signalling relations curated in SPIKE. Organism: Homo sapiens.

Interacts with: AP2M1 (IP) [PMID 16713569]